# OAT
Type: protein
Organism: Homo sapiens
Identifier: P04181
Protein name: Ornithine aminotransferase, mitochondrial

Targets:
OAT up-regulates the quantity of proline (small molecule) by chemical modification. PMID 14617280
OAT down-regulates the quantity of L-ornithine (small molecule) by chemical modification. PMID 14617280